Curated chemical-gene interactions, Comparative Toxicogenomics Database
Organism: Homo sapiens

The compound results in increased activity of protein:
- MMP9 (PMID 15922868)

The compound results in increased expression of mRNA:
- MMP9 (PMID 15922868)

Compound: Butadienes (MeSH D002070)
